Category: Intestinal tract
Organism: Homo sapiens
Source: UniProt tissue, tissue

Members (4):
CALML4, IL22RA2, MPTX1, SLC38A5